Organism: Physarum polycephalum
Source: iPTMnet
Note: the organism is that of the substrates

Substrates (phosphorylation sites) (1):
- ARDA: T202 (UniProt); T203 (UniProt); T204 (UniProt); PMID 1315751, 1324166

Enzyme: AFK
